INH1 (SGD:S000002340)
Organism: Saccharomyces cerevisiae S288C
Type: Gene Ontology causal activity model

Annotated activities:
- INH1 has ATPase inhibitor activity; input proton-transporting ATP synthase complex [direct assay: PMID 15294286]
- INH1 has enzyme inhibitor activity [direct assay: PMID 12167646]
- INH1 acts in negative regulation of ATP-dependent activity [direct assay: PMID 12809520]
Other statements:
- INH1 (located in mitochondrion) [high throughput direct assay: PMID 16823961]